2-(4-morpholinyl)-8-phenyl-4H-1-benzopyran-4-one (part 2 of 3)
Rattus norvegicus, Comparative Toxicogenomics Database, MeSH C085911

- 2-(4-morpholinyl)-8-phenyl-4H-1-benzopyran-4-one promotes the reaction [FGF1 protein results in increased expression of UCP1 mRNA] (PMID 11742803)
- 2-(4-morpholinyl)-8-phenyl-4H-1-benzopyran-4-one promotes the reaction [FGF2 protein results in increased expression of UCP1 mRNA] (PMID 11742803)
- 2-(4-morpholinyl)-8-phenyl-4H-1-benzopyran-4-one results in decreased phosphorylation of and affects the localization of FOXO1 protein (PMID 20181797)
- 2-(4-morpholinyl)-8-phenyl-4H-1-benzopyran-4-one inhibits the reaction [Glucose affects the localization of and results in increased phosphorylation of FOXO3 protein] (PMID 23159718)
- 2-(4-morpholinyl)-8-phenyl-4H-1-benzopyran-4-one inhibits the reaction [Norepinephrine results in increased phosphorylation of FOXO3 protein] (PMID 19168439)
- 2-(4-morpholinyl)-8-phenyl-4H-1-benzopyran-4-one inhibits the reaction [Resveratrol inhibits the reaction [Glucose results in decreased phosphorylation of and affects the localization of FOXO3 protein]] (PMID 25471227)
- 2-(4-morpholinyl)-8-phenyl-4H-1-benzopyran-4-one promotes the reaction [Gefitinib results in increased expression of FOXO3 mRNA] (PMID 32370496)
- 2-(4-morpholinyl)-8-phenyl-4H-1-benzopyran-4-one inhibits the reaction [Carbon Monoxide results in increased expression of GABPA protein] (PMID 17179207)
- 2-(4-morpholinyl)-8-phenyl-4H-1-benzopyran-4-one inhibits the reaction [naringin results in increased expression of GCLC protein] (PMID 25773745)
- 2-(4-morpholinyl)-8-phenyl-4H-1-benzopyran-4-one inhibits the reaction [Plant Extracts results in increased expression of GCLC mRNA] (PMID 20399244)
- 2-(4-morpholinyl)-8-phenyl-4H-1-benzopyran-4-one inhibits the reaction [GJB1 protein results in decreased expression of IL1B protein] (PMID 15350541)
- 2-(4-morpholinyl)-8-phenyl-4H-1-benzopyran-4-one inhibits the reaction [[1-(4-(6-bromobenzo(1,3)dioxol-5-yl)-3a,4,5,9b-tetrahydro-3H-cyclopenta(c)quinolin-8-yl)ethanone binds to and results in increased activity of GPER1 protein] which results in increased expression of SLC1A2 protein] (PMID 22645130)
- 2-(4-morpholinyl)-8-phenyl-4H-1-benzopyran-4-one inhibits the reaction [IGF1 protein results in increased expression of GPER1 protein] (PMID 33035625)
- [2-(4-morpholinyl)-8-phenyl-4H-1-benzopyran-4-one co-treated with Potassium Iodide] results in increased expression of GPX1 mRNA (PMID 38013145)
- 2-(4-morpholinyl)-8-phenyl-4H-1-benzopyran-4-one inhibits the reaction [2-iodohexadecanal results in decreased expression of GPX1 mRNA] (PMID 38013145)
- 2-(4-morpholinyl)-8-phenyl-4H-1-benzopyran-4-one inhibits the reaction [N(6)-cyclopentyladenosine results in increased expression of GPX1 protein] (PMID 35901927)
- 2-(4-morpholinyl)-8-phenyl-4H-1-benzopyran-4-one inhibits the reaction [GRN protein results in decreased susceptibility to 1-methyl-4-phenyl-2,3-dihydropyridinium] (PMID 21820214)
- 2-(4-morpholinyl)-8-phenyl-4H-1-benzopyran-4-one inhibits the reaction [peiminine inhibits the reaction [Particulate Matter results in increased cleavage of GSDMD protein]] (PMID 36898572)
- 2-(4-morpholinyl)-8-phenyl-4H-1-benzopyran-4-one inhibits the reaction [sodium bisulfide inhibits the reaction [uranyl acetate results in increased expression of GSDMD mRNA]] (PMID 36094782)
- 2-(4-morpholinyl)-8-phenyl-4H-1-benzopyran-4-one inhibits the reaction [1-Methyl-4-phenylpyridinium results in increased phosphorylation of GSK3B protein] (PMID 20064577)
- 2-(4-morpholinyl)-8-phenyl-4H-1-benzopyran-4-one inhibits the reaction [5-aminoisoquinolinone inhibits the reaction [Hydrogen Peroxide results in decreased phosphorylation of GSK3B protein]] (PMID 23352507)
- 2-(4-morpholinyl)-8-phenyl-4H-1-benzopyran-4-one inhibits the reaction [Curcumin inhibits the reaction [sodium arsenite results in decreased phosphorylation of GSK3B protein]] (PMID 29723552)
- 2-(4-morpholinyl)-8-phenyl-4H-1-benzopyran-4-one inhibits the reaction [Ecdysterone inhibits the reaction [1-Methyl-4-phenylpyridinium results in increased phosphorylation of and results in decreased activity of GSK3B protein]] (PMID 26048653)
- 2-(4-morpholinyl)-8-phenyl-4H-1-benzopyran-4-one inhibits the reaction [ginsenoside Rg1 inhibits the reaction [Lipopolysaccharides results in decreased phosphorylation of GSK3B protein]] (PMID 34859534)
- 2-(4-morpholinyl)-8-phenyl-4H-1-benzopyran-4-one inhibits the reaction [gypenoside analog results in increased phosphorylation of GSK3B protein] (PMID 24726523)
- 2-(4-morpholinyl)-8-phenyl-4H-1-benzopyran-4-one inhibits the reaction [Memantine analog inhibits the reaction [Glutamic Acid results in decreased phosphorylation of and results in increased activity of GSK3B protein]] (PMID 32092300)
- 2-(4-morpholinyl)-8-phenyl-4H-1-benzopyran-4-one inhibits the reaction [Oxygen deficiency results in increased phosphorylation of GSK3B protein] (PMID 36940862)
- 2-(4-morpholinyl)-8-phenyl-4H-1-benzopyran-4-one inhibits the reaction [Phytoestrogens results in increased phosphorylation of GSK3B protein] (PMID 24726523)
- 2-(4-morpholinyl)-8-phenyl-4H-1-benzopyran-4-one inhibits the reaction [sulforaphane results in increased phosphorylation of and results in decreased activity of GSK3B protein] (PMID 29353218)
- 2-(4-morpholinyl)-8-phenyl-4H-1-benzopyran-4-one inhibits the reaction [Tetrachlorodibenzodioxin results in increased phosphorylation of GSK3B protein] (PMID 24231000)
- 2-(4-morpholinyl)-8-phenyl-4H-1-benzopyran-4-one results in decreased phosphorylation of and results in increased activity of GSK3B protein (PMID 29353218)
- [kaempferol co-treated with 2-(4-morpholinyl)-8-phenyl-4H-1-benzopyran-4-one] inhibits the reaction [Oxygen deficiency results in increased phosphorylation of GSK3B protein] (PMID 36940862)
- Phosphocreatine inhibits the reaction [2-(4-morpholinyl)-8-phenyl-4H-1-benzopyran-4-one results in decreased phosphorylation of GSK3B protein] (PMID 34455488)
- 2-(4-morpholinyl)-8-phenyl-4H-1-benzopyran-4-one inhibits the reaction [2-tert-butylhydroquinone results in increased expression of GSTA2] (PMID 15357004)
- 2-(4-morpholinyl)-8-phenyl-4H-1-benzopyran-4-one inhibits the reaction [[Deferoxamine results in increased activity of TP53 protein] which results in increased ubiquitination of and results in increased degradation of and results in decreased expression of HIF1A protein] (PMID 19950214)
- 2-(4-morpholinyl)-8-phenyl-4H-1-benzopyran-4-one affects the reaction [[gastrodin co-treated with rhyncophylline] affects the reaction [1-Methyl-4-phenylpyridinium affects the expression of HMOX1 protein]] (PMID 33645131)
- 2-(4-morpholinyl)-8-phenyl-4H-1-benzopyran-4-one inhibits the reaction [15-deoxyprostaglandin J2 results in increased expression of HMOX1 protein] (PMID 20020468)
- 2-(4-morpholinyl)-8-phenyl-4H-1-benzopyran-4-one inhibits the reaction [[diallyl trisulfide co-treated with Glucose] results in increased expression of HMOX1 protein] (PMID 23453443)
- 2-(4-morpholinyl)-8-phenyl-4H-1-benzopyran-4-one inhibits the reaction [Ecdysterone promotes the reaction [1-Methyl-4-phenylpyridinium results in increased expression of HMOX1 protein]] (PMID 26048653)
- 2-(4-morpholinyl)-8-phenyl-4H-1-benzopyran-4-one inhibits the reaction [gypenoside analog results in increased expression of and results in increased activity of HMOX1 protein] (PMID 24726523)
- 2-(4-morpholinyl)-8-phenyl-4H-1-benzopyran-4-one inhibits the reaction [manganese chloride results in increased expression of HMOX1 protein] (PMID 30040983)
- 2-(4-morpholinyl)-8-phenyl-4H-1-benzopyran-4-one inhibits the reaction [naringin results in increased expression of HMOX1 protein] (PMID 25773745)
- 2-(4-morpholinyl)-8-phenyl-4H-1-benzopyran-4-one inhibits the reaction [Oxidopamine results in increased expression of HMOX1 protein] (PMID 21397656)
- 2-(4-morpholinyl)-8-phenyl-4H-1-benzopyran-4-one inhibits the reaction [Phytoestrogens results in increased expression of and results in increased activity of HMOX1 protein] (PMID 24726523)
- 2-(4-morpholinyl)-8-phenyl-4H-1-benzopyran-4-one inhibits the reaction [Plant Extracts promotes the reaction [NFE2L2 protein binds to HMOX1 promoter]] (PMID 20399244)
- 2-(4-morpholinyl)-8-phenyl-4H-1-benzopyran-4-one inhibits the reaction [Plant Extracts results in increased expression of HMOX1 mRNA] (PMID 20399244)
- 2-(4-morpholinyl)-8-phenyl-4H-1-benzopyran-4-one inhibits the reaction [Resveratrol results in increased expression of HMOX1 protein] (PMID 15882976, 20486211)
- 2-(4-morpholinyl)-8-phenyl-4H-1-benzopyran-4-one inhibits the reaction [sulforaphane results in increased expression of HMOX1 protein] (PMID 29353218)
- 2-(4-morpholinyl)-8-phenyl-4H-1-benzopyran-4-one inhibits the reaction [HNF1A protein results in increased expression of IL1B mRNA] (PMID 15350541)
- 2-(4-morpholinyl)-8-phenyl-4H-1-benzopyran-4-one inhibits the reaction [Resveratrol inhibits the reaction [Cadmium Chloride results in increased expression of HSPA5 protein]] (PMID 31433112)
- 2-(4-morpholinyl)-8-phenyl-4H-1-benzopyran-4-one inhibits the reaction [IGF1 protein results in increased phosphorylation of MAPK1 protein] (PMID 18388193)
- 2-(4-morpholinyl)-8-phenyl-4H-1-benzopyran-4-one inhibits the reaction [IGF1 protein results in increased phosphorylation of MAPK3 protein] (PMID 18388193)
- 2-(4-morpholinyl)-8-phenyl-4H-1-benzopyran-4-one inhibits the reaction [sodium bisulfide inhibits the reaction [uranyl acetate results in increased secretion of IL18 protein]] (PMID 36094782)
- 2-(4-morpholinyl)-8-phenyl-4H-1-benzopyran-4-one inhibits the reaction [Doxepin inhibits the reaction [lipopolysaccharide, Escherichia coli O111 B4 results in increased secretion of IL1B protein]] (PMID 31743544)
- 2-(4-morpholinyl)-8-phenyl-4H-1-benzopyran-4-one inhibits the reaction [OCLN protein results in increased phosphorylation of IL1B protein] (PMID 15350541)
- 2-(4-morpholinyl)-8-phenyl-4H-1-benzopyran-4-one inhibits the reaction [peiminine inhibits the reaction [Particulate Matter results in increased expression of IL1B protein]] (PMID 36898572)
- 2-(4-morpholinyl)-8-phenyl-4H-1-benzopyran-4-one inhibits the reaction [sodium bisulfide inhibits the reaction [uranyl acetate results in increased secretion of IL1B protein]] (PMID 36094782)
- 2-(4-morpholinyl)-8-phenyl-4H-1-benzopyran-4-one inhibits the reaction [dinitrophenyl-human serum albumin conjugate results in increased expression of IL4 mRNA] (PMID 10611455)
- 2-(4-morpholinyl)-8-phenyl-4H-1-benzopyran-4-one inhibits the reaction [dinitrophenyl-human serum albumin conjugate results in increased secretion of IL4 protein] (PMID 10611455)
- 2-(4-morpholinyl)-8-phenyl-4H-1-benzopyran-4-one inhibits the reaction [Arsenic Trioxide results in increased expression of and results in increased secretion of IL6 protein] (PMID 27664319)
- 2-(4-morpholinyl)-8-phenyl-4H-1-benzopyran-4-one inhibits the reaction [INS1 protein results in increased expression of MIR122 mRNA] (PMID 23920219)
- 2-(4-morpholinyl)-8-phenyl-4H-1-benzopyran-4-one inhibits the reaction [INS1 protein results in increased expression of MIR132 mRNA] (PMID 23920219)
- 2-(4-morpholinyl)-8-phenyl-4H-1-benzopyran-4-one inhibits the reaction [INS1 protein results in increased expression of MIR212 mRNA] (PMID 23920219)
- Phosphocreatine inhibits the reaction [2-(4-morpholinyl)-8-phenyl-4H-1-benzopyran-4-one results in decreased phosphorylation of IRS1 protein] (PMID 34455488)
- 2-(4-morpholinyl)-8-phenyl-4H-1-benzopyran-4-one results in increased phosphorylation of and results in increased activity of JUN protein (PMID 16018989)
- 2-(4-morpholinyl)-8-phenyl-4H-1-benzopyran-4-one inhibits the reaction [Estradiol results in increased expression of KLF4 protein] (PMID 21484412)
- 2-(4-morpholinyl)-8-phenyl-4H-1-benzopyran-4-one inhibits the reaction [saikosaponin D results in decreased cleavage of MAP1LC3B protein] (PMID 30611790)
- 2-(4-morpholinyl)-8-phenyl-4H-1-benzopyran-4-one inhibits the reaction [saikosaponin D results in increased expression of MAP1LC3B protein] (PMID 30611790)
- 2-(4-morpholinyl)-8-phenyl-4H-1-benzopyran-4-one inhibits the reaction [MAP2K1 protein results in increased activity of RPS6KB1 protein] (PMID 12411397)
- [2-(4-morpholinyl)-8-phenyl-4H-1-benzopyran-4-one co-treated with Tretinoin] results in decreased phosphorylation of MAPK1 protein (PMID 25203460)
- 2-(4-morpholinyl)-8-phenyl-4H-1-benzopyran-4-one inhibits the reaction [2-chloro-N(6)cyclopentyladenosine results in increased phosphorylation of MAPK1 protein] (PMID 17293559)
- 2-(4-morpholinyl)-8-phenyl-4H-1-benzopyran-4-one inhibits the reaction [[alpha-Amino-3-hydroxy-5-methyl-4-isoxazolepropionic Acid co-treated with aniracetam] results in increased phosphorylation of MAPK1 protein] (PMID 15287886)
- 2-(4-morpholinyl)-8-phenyl-4H-1-benzopyran-4-one inhibits the reaction [Antigen-Antibody Complex results in increased phosphorylation of MAPK1 protein] (PMID 29702141)
- 2-(4-morpholinyl)-8-phenyl-4H-1-benzopyran-4-one inhibits the reaction [Cadmium Chloride results in increased phosphorylation of MAPK1 protein] (PMID 19233221)
- 2-(4-morpholinyl)-8-phenyl-4H-1-benzopyran-4-one inhibits the reaction [Endosulfan results in increased phosphorylation of MAPK1 protein] (PMID 15531431)
- 2-(4-morpholinyl)-8-phenyl-4H-1-benzopyran-4-one inhibits the reaction [Estradiol results in increased phosphorylation of and results in increased activity of MAPK1 protein] (PMID 15072920)
- 2-(4-morpholinyl)-8-phenyl-4H-1-benzopyran-4-one inhibits the reaction [ferrous sulfate results in increased phosphorylation of MAPK1 protein] (PMID 17172471)
- 2-(4-morpholinyl)-8-phenyl-4H-1-benzopyran-4-one inhibits the reaction [Iron results in increased phosphorylation of MAPK1 protein] (PMID 17172471)
- 2-(4-morpholinyl)-8-phenyl-4H-1-benzopyran-4-one inhibits the reaction [LY 379268 results in increased phosphorylation of MAPK1 protein] (PMID 17293559)
- 2-(4-morpholinyl)-8-phenyl-4H-1-benzopyran-4-one inhibits the reaction [Sevoflurane results in increased phosphorylation of MAPK1 protein] (PMID 19881297)
- [2-(4-morpholinyl)-8-phenyl-4H-1-benzopyran-4-one co-treated with Tretinoin] results in decreased phosphorylation of MAPK3 protein (PMID 25203460)
- 2-(4-morpholinyl)-8-phenyl-4H-1-benzopyran-4-one inhibits the reaction [2-chloro-N(6)cyclopentyladenosine results in increased phosphorylation of MAPK3 protein] (PMID 17293559)
- 2-(4-morpholinyl)-8-phenyl-4H-1-benzopyran-4-one inhibits the reaction [[alpha-Amino-3-hydroxy-5-methyl-4-isoxazolepropionic Acid co-treated with aniracetam] results in increased phosphorylation of MAPK3 protein] (PMID 15287886)
- 2-(4-morpholinyl)-8-phenyl-4H-1-benzopyran-4-one inhibits the reaction [Antigen-Antibody Complex results in increased phosphorylation of MAPK3 protein] (PMID 29702141)
- 2-(4-morpholinyl)-8-phenyl-4H-1-benzopyran-4-one inhibits the reaction [Cadmium Chloride results in increased phosphorylation of MAPK3 protein] (PMID 19233221)
- 2-(4-morpholinyl)-8-phenyl-4H-1-benzopyran-4-one inhibits the reaction [Endosulfan results in increased phosphorylation of MAPK3 protein] (PMID 15531431)
- 2-(4-morpholinyl)-8-phenyl-4H-1-benzopyran-4-one inhibits the reaction [Estradiol results in increased phosphorylation of and results in increased activity of MAPK3 protein] (PMID 15072920)
- 2-(4-morpholinyl)-8-phenyl-4H-1-benzopyran-4-one inhibits the reaction [ferrous sulfate results in increased phosphorylation of MAPK3 protein] (PMID 17172471)
- 2-(4-morpholinyl)-8-phenyl-4H-1-benzopyran-4-one inhibits the reaction [Iron results in increased phosphorylation of MAPK3 protein] (PMID 17172471)
- 2-(4-morpholinyl)-8-phenyl-4H-1-benzopyran-4-one inhibits the reaction [LY 379268 results in increased phosphorylation of MAPK3 protein] (PMID 17293559)
- 2-(4-morpholinyl)-8-phenyl-4H-1-benzopyran-4-one inhibits the reaction [Sevoflurane results in increased phosphorylation of MAPK3 protein] (PMID 19881297)
- 2-(4-morpholinyl)-8-phenyl-4H-1-benzopyran-4-one results in increased phosphorylation of and results in increased activity of MAPK8 protein (PMID 16018989)
- 2-(4-morpholinyl)-8-phenyl-4H-1-benzopyran-4-one results in increased phosphorylation of and results in increased activity of MAPK9 protein (PMID 16018989)
- 2-(4-morpholinyl)-8-phenyl-4H-1-benzopyran-4-one inhibits the reaction [4-hydroxy-2-nonenal results in increased expression of MMP2] (PMID 18805481)
- 2-(4-morpholinyl)-8-phenyl-4H-1-benzopyran-4-one inhibits the reaction [Smoke analog results in increased expression of MMP9 mRNA] (PMID 19299917)
- 2-(4-morpholinyl)-8-phenyl-4H-1-benzopyran-4-one inhibits the reaction [Smoke analog results in increased secretion of MMP9 protein] (PMID 19299917)
- 2-(4-morpholinyl)-8-phenyl-4H-1-benzopyran-4-one inhibits the reaction [Epirubicin results in increased phosphorylation of MTOR protein] (PMID 29505745)
- 2-(4-morpholinyl)-8-phenyl-4H-1-benzopyran-4-one inhibits the reaction [Isoproterenol results in increased phosphorylation of MTOR protein] (PMID 17623046)
- 2-(4-morpholinyl)-8-phenyl-4H-1-benzopyran-4-one analog inhibits the reaction [gypenoside analog affects the localization of NFE2L2 protein] (PMID 24726523)
- 2-(4-morpholinyl)-8-phenyl-4H-1-benzopyran-4-one inhibits the reaction [Curcumin affects the localization of NFE2L2 protein] (PMID 17640564)
- 2-(4-morpholinyl)-8-phenyl-4H-1-benzopyran-4-one inhibits the reaction [Ecdysterone promotes the reaction [1-Methyl-4-phenylpyridinium affects the localization of NFE2L2 protein]] (PMID 26048653)
- 2-(4-morpholinyl)-8-phenyl-4H-1-benzopyran-4-one inhibits the reaction [ginsenoside Rh4 inhibits the reaction [Alloxan affects the localization of NFE2L2 protein]] (PMID 33359794)
- 2-(4-morpholinyl)-8-phenyl-4H-1-benzopyran-4-one inhibits the reaction [naringin affects the localization of NFE2L2 protein] (PMID 25773745)
- 2-(4-morpholinyl)-8-phenyl-4H-1-benzopyran-4-one inhibits the reaction [Oxidopamine results in increased expression of NFE2L2 protein] (PMID 21397656)
- 2-(4-morpholinyl)-8-phenyl-4H-1-benzopyran-4-one inhibits the reaction [Oxidopamine results in increased localization of NFE2L2 protein] (PMID 21397656)
- 2-(4-morpholinyl)-8-phenyl-4H-1-benzopyran-4-one inhibits the reaction [Phytoestrogens affects the localization of NFE2L2 protein] (PMID 24726523)
- 2-(4-morpholinyl)-8-phenyl-4H-1-benzopyran-4-one inhibits the reaction [Resveratrol affects the localization of NFE2L2 protein] (PMID 20486211)
- 2-(4-morpholinyl)-8-phenyl-4H-1-benzopyran-4-one inhibits the reaction [sulforaphane results in increased expression of NFE2L2 protein] (PMID 29353218)
- 2-(4-morpholinyl)-8-phenyl-4H-1-benzopyran-4-one inhibits the reaction [ferrous sulfate results in increased phosphorylation of NFKBIA protein] (PMID 17172471)
- 2-(4-morpholinyl)-8-phenyl-4H-1-benzopyran-4-one inhibits the reaction [Iron results in increased phosphorylation of NFKBIA protein] (PMID 17172471)
- 2-(4-morpholinyl)-8-phenyl-4H-1-benzopyran-4-one inhibits the reaction [NGF protein results in increased susceptibility to Capsaicin] (PMID 17324588)
- 2-(4-morpholinyl)-8-phenyl-4H-1-benzopyran-4-one inhibits the reaction [peiminine inhibits the reaction [Particulate Matter results in increased expression of NLRP3 protein]] (PMID 36898572)
- 2-(4-morpholinyl)-8-phenyl-4H-1-benzopyran-4-one inhibits the reaction [sodium bisulfide inhibits the reaction [uranyl acetate results in increased expression of NLRP3 protein]] (PMID 36094782)
- 2-(4-morpholinyl)-8-phenyl-4H-1-benzopyran-4-one inhibits the reaction [Mevinphos results in increased expression of NOS2 protein] (PMID 24462917)
- 2-(4-morpholinyl)-8-phenyl-4H-1-benzopyran-4-one promotes the reaction [Gefitinib results in increased expression of NPPA mRNA] (PMID 32370496)
- 2-(4-morpholinyl)-8-phenyl-4H-1-benzopyran-4-one affects the reaction [[gastrodin co-treated with rhyncophylline] affects the reaction [1-Methyl-4-phenylpyridinium affects the expression of NQO1 protein]] (PMID 33645131)
- 2-(4-morpholinyl)-8-phenyl-4H-1-benzopyran-4-one inhibits the reaction [sulforaphane results in increased expression of NQO1 protein] (PMID 29353218)
- 2-(4-morpholinyl)-8-phenyl-4H-1-benzopyran-4-one inhibits the reaction [Carbon Monoxide promotes the reaction [NRF1 protein binds to PPARGC1A protein]] (PMID 17179207)
- 2-(4-morpholinyl)-8-phenyl-4H-1-benzopyran-4-one inhibits the reaction [Carbon Monoxide results in increased expression of NRF1 protein] (PMID 17179207)
- 2-(4-morpholinyl)-8-phenyl-4H-1-benzopyran-4-one inhibits the reaction [manganese chloride results in decreased expression of PARK7 protein] (PMID 22245093)
- 2-(4-morpholinyl)-8-phenyl-4H-1-benzopyran-4-one inhibits the reaction [Cadmium results in increased cleavage of PARP1 protein] (PMID 27658547)
- [2-(4-morpholinyl)-8-phenyl-4H-1-benzopyran-4-one co-treated with kaempferol] inhibits the reaction [Oxygen deficiency results in increased expression of PCNA protein] (PMID 36940862)
- 2-(4-morpholinyl)-8-phenyl-4H-1-benzopyran-4-one inhibits the reaction [Oxygen deficiency results in increased expression of PCNA protein] (PMID 36940862)
- 2-(4-morpholinyl)-8-phenyl-4H-1-benzopyran-4-one inhibits the reaction [TGFB1 protein results in increased expression of POSTN mRNA] (PMID 16325820)
- 2-(4-morpholinyl)-8-phenyl-4H-1-benzopyran-4-one inhibits the reaction [Calcitriol results in increased expression of PPARGC1A protein] (PMID 30194976)
- 2-(4-morpholinyl)-8-phenyl-4H-1-benzopyran-4-one inhibits the reaction [Carbon Monoxide results in increased expression of PPARGC1A protein] (PMID 17179207)
- Phosphocreatine inhibits the reaction [2-(4-morpholinyl)-8-phenyl-4H-1-benzopyran-4-one results in increased expression of PPID protein] (PMID 34455488)
- 2-(4-morpholinyl)-8-phenyl-4H-1-benzopyran-4-one promotes the reaction [Gefitinib results in increased expression of PTEN mRNA] (PMID 32370496)
- 2-(4-morpholinyl)-8-phenyl-4H-1-benzopyran-4-one inhibits the reaction [arsenite results in increased expression of PTGS2 protein] (PMID 20377179)
- 2-(4-morpholinyl)-8-phenyl-4H-1-benzopyran-4-one inhibits the reaction [manganese chloride results in increased expression of PTGS2 protein] (PMID 17084486)
- 2-(4-morpholinyl)-8-phenyl-4H-1-benzopyran-4-one inhibits the reaction [Isoproterenol results in increased expression of PTPN5 protein] (PMID 17623046)
- 2-(4-morpholinyl)-8-phenyl-4H-1-benzopyran-4-one inhibits the reaction [peiminine inhibits the reaction [Particulate Matter results in increased expression of PYCARD protein]] (PMID 36898572)
- 2-(4-morpholinyl)-8-phenyl-4H-1-benzopyran-4-one inhibits the reaction [sodium bisulfide inhibits the reaction [uranyl acetate results in increased expression of PYCARD protein]] (PMID 36094782)
- 2-(4-morpholinyl)-8-phenyl-4H-1-benzopyran-4-one inhibits the reaction [[lead acetate results in increased abundance of Lead] which results in increased phosphorylation of RB1 protein] (PMID 18353414)
- 2-(4-morpholinyl)-8-phenyl-4H-1-benzopyran-4-one inhibits the reaction [Arsenic Trioxide affects the localization of RELA protein] (PMID 27664319)
- 2-(4-morpholinyl)-8-phenyl-4H-1-benzopyran-4-one inhibits the reaction [Glucose results in increased activity of RHOA protein] (PMID 22031849)
- 2-(4-morpholinyl)-8-phenyl-4H-1-benzopyran-4-one inhibits the reaction [lysophosphatidic acid results in increased phosphorylation of RPS6KB1 protein] (PMID 14769825)
- 2-(4-morpholinyl)-8-phenyl-4H-1-benzopyran-4-one inhibits the reaction [Phenylephrine results in increased activity of RPS6KB1 protein] (PMID 12411397)
- 2-(4-morpholinyl)-8-phenyl-4H-1-benzopyran-4-one inhibits the reaction [Carbamazepine results in increased activity of SLC1A1 protein] (PMID 16150575)
- 2-(4-morpholinyl)-8-phenyl-4H-1-benzopyran-4-one inhibits the reaction [Progesterone results in increased activity of SLC1A1 protein] (PMID 23602688)
- 2-(4-morpholinyl)-8-phenyl-4H-1-benzopyran-4-one inhibits the reaction [2,3-bis(4-hydroxyphenyl)-propionitrile results in increased expression of SLC1A2 protein] (PMID 24782323)
- 2-(4-morpholinyl)-8-phenyl-4H-1-benzopyran-4-one inhibits the reaction [4,4',4''-(4-propyl-((1)H)-pyrazole-1,3,5-triyl) tris-phenol results in increased expression of SLC1A2 protein] (PMID 24782323)
- 2-(4-morpholinyl)-8-phenyl-4H-1-benzopyran-4-one inhibits the reaction [Fructose results in increased expression of and results in increased activity of SLC2A5 protein] (PMID 15691865)
- 2-(4-morpholinyl)-8-phenyl-4H-1-benzopyran-4-one inhibits the reaction [2-iodohexadecanal results in decreased expression of SLC5A5 mRNA] (PMID 38013145)
- 2-(4-morpholinyl)-8-phenyl-4H-1-benzopyran-4-one inhibits the reaction [Potassium Iodide results in decreased expression of SLC5A5 mRNA] (PMID 38013145)
- 2-(4-morpholinyl)-8-phenyl-4H-1-benzopyran-4-one inhibits the reaction [Glucose results in decreased expression of SOD2 mRNA] (PMID 23159718)
- 2-(4-morpholinyl)-8-phenyl-4H-1-benzopyran-4-one inhibits the reaction [Glucose results in decreased expression of SOD2 protein] (PMID 23159718)
- 2-(4-morpholinyl)-8-phenyl-4H-1-benzopyran-4-one inhibits the reaction [cobaltous chloride results in increased expression of SPP1 protein] (PMID 19356721)
- 2-(4-morpholinyl)-8-phenyl-4H-1-benzopyran-4-one inhibits the reaction [Glucose results in increased cleavage of SREBF1 protein] (PMID 22031849)
- Phosphocreatine inhibits the reaction [2-(4-morpholinyl)-8-phenyl-4H-1-benzopyran-4-one results in increased phosphorylation of STAT3 protein] (PMID 34455488)
- 2-(4-morpholinyl)-8-phenyl-4H-1-benzopyran-4-one inhibits the reaction [Estradiol results in increased activity of TERT protein] (PMID 15590986)
- 2-(4-morpholinyl)-8-phenyl-4H-1-benzopyran-4-one inhibits the reaction [Raloxifene Hydrochloride results in increased activity of TERT protein] (PMID 15590986)
- 2-(4-morpholinyl)-8-phenyl-4H-1-benzopyran-4-one inhibits the reaction [Calcitriol results in increased expression of TFAM protein] (PMID 30194976)
- 2-(4-morpholinyl)-8-phenyl-4H-1-benzopyran-4-one inhibits the reaction [Carbon Monoxide results in increased expression of TFAM protein] (PMID 17179207)
- 2-(4-morpholinyl)-8-phenyl-4H-1-benzopyran-4-one promotes the reaction [Silicon Dioxide results in increased expression of TGFB1 protein] (PMID 33720480)
- 2-(4-morpholinyl)-8-phenyl-4H-1-benzopyran-4-one inhibits the reaction [Cysteine analog results in increased secretion of TNF protein] (PMID 21308383)
- 2-(4-morpholinyl)-8-phenyl-4H-1-benzopyran-4-one inhibits the reaction [Doxepin inhibits the reaction [lipopolysaccharide, Escherichia coli O111 B4 results in increased secretion of TNF protein]] (PMID 31743544)
- 2-(4-morpholinyl)-8-phenyl-4H-1-benzopyran-4-one inhibits the reaction [ferrous sulfate results in increased secretion of TNF protein] (PMID 17172471)
- 2-(4-morpholinyl)-8-phenyl-4H-1-benzopyran-4-one inhibits the reaction [Iron results in increased secretion of TNF protein] (PMID 17172471)
- 2-(4-morpholinyl)-8-phenyl-4H-1-benzopyran-4-one inhibits the reaction [trigonelline inhibits the reaction [[Oxygen deficiency co-treated with Glucose deficiency] results in increased expression of TNF protein]] (PMID 31935362)
- 2-(4-morpholinyl)-8-phenyl-4H-1-benzopyran-4-one promotes the reaction [Silicon Dioxide results in increased expression of TNF protein] (PMID 33720480)
- 2-(4-morpholinyl)-8-phenyl-4H-1-benzopyran-4-one inhibits the reaction [Triiodothyronine affects the expression of TTN mRNA] (PMID 18096819)
- 2-(4-morpholinyl)-8-phenyl-4H-1-benzopyran-4-one inhibits the reaction [Nicotine inhibits the reaction [1-Methyl-4-phenylpyridinium results in decreased expression of TXN1 protein]] (PMID 28082123)
- 2-(4-morpholinyl)-8-phenyl-4H-1-benzopyran-4-one inhibits the reaction [Nicotine results in increased expression of TXN1 protein] (PMID 28082123)
- 2-(4-morpholinyl)-8-phenyl-4H-1-benzopyran-4-one inhibits the reaction [2-iodohexadecanal results in decreased expression of TXNRD1 mRNA] (PMID 38013145)
- 2-(4-morpholinyl)-8-phenyl-4H-1-benzopyran-4-one inhibits the reaction [Potassium Iodide results in decreased expression of TXNRD1 mRNA] (PMID 38013145)
- 2-(4-morpholinyl)-8-phenyl-4H-1-benzopyran-4-one inhibits the reaction [Silicon Dioxide results in increased expression of ZC3H12A protein] (PMID 26865670)

Effects on cell and tissue processes:
- 2-(4-morpholinyl)-8-phenyl-4H-1-benzopyran-4-one inhibits the reaction [Antigen-Antibody Complex results in increased activation of protein kinase B activity], in Myocytes, Cardiac, Cell Line (PMID 29702141)
- 2-(4-morpholinyl)-8-phenyl-4H-1-benzopyran-4-one inhibits the reaction [bisphenol A results in increased activation of protein kinase B activity], in Granulosa Cells, Cells, Cultured (PMID 30194976)
- 2-(4-morpholinyl)-8-phenyl-4H-1-benzopyran-4-one inhibits the reaction [Calcitriol results in increased activation of protein kinase B activity], in Granulosa Cells, Cells, Cultured (PMID 30194976)
- 2-(4-morpholinyl)-8-phenyl-4H-1-benzopyran-4-one inhibits the reaction [Epinephrine results in increased activation of protein kinase B activity], in PC12 Cells (PMID 17680988)
- 2-(4-morpholinyl)-8-phenyl-4H-1-benzopyran-4-one inhibits the reaction [Estradiol results in increased activation of protein kinase B activity], in Granulosa Cells, Cells, Cultured (PMID 30194976)
- 2-(4-morpholinyl)-8-phenyl-4H-1-benzopyran-4-one inhibits the reaction [Memantine analog inhibits the reaction [Glutamic Acid results in decreased activation of protein kinase B activity]], in Cerebellum, Neurons, Cells, Cultured (PMID 32092300)
- 2-(4-morpholinyl)-8-phenyl-4H-1-benzopyran-4-one inhibits the reaction [saikosaponin D results in increased activation of protein kinase B activity], in Pancreas, Pancreatic Stellate Cells, Cells, Cultured (PMID 30611790)
- 2-(4-morpholinyl)-8-phenyl-4H-1-benzopyran-4-one inhibits the reaction [sulforaphane results in increased activation of protein kinase B activity], in Myocytes, Cardiac, Cell Line (PMID 29353218)
